Dulcin
KEGG compound C19415
Also called: p-Ethoxyphenylurea

## Properties
Formula: C9H12N2O2
Exact mass: 180.0899
Mol weight: 180.20

## Cross-references
CAS: 150-69-6
PubChem: 124490087
